Text mining of the figure suggests these Homo sapiens genes: MYC, TFAM, AR, MTOR, HNF4A, TEAD4, TRAP1, AKT3

Caption: Summary of transcriptional regulations of OXPHOS pathway in PCa. In PCa, the OXPHOS pathway can be regulated by various transcription factors that lead to increased mitochondrial activity (red) or decreased mitochondrial activity (blue).
Paper: Targeting Mitochondrial OXPHOS and Their Regulatory Signals in Prostate Cancers. Chia-Lin Chen, et al. Int J Mol Sci. 2021 Dec;22(24):13435. PMC8708687, F2
Pathway figure: Targeting Mitochondrial OXPHOS and Their Regulatory Signals in Prostate Cancers
